Drug metabolism - other enzymes (KEGG pathway; reactions matched in BKMS-react)

1. S-adenosyl-L-methionine + a thiopurine = S-adenosyl-L-homocysteine + a thiopurine S-methylether
   enzyme: thiopurine S-methyltransferase (EC 2.1.1.67) [Homo sapiens TPMT; Mus musculus Tpmt]; thiol S-methyltransferase (EC 2.1.1.9) [Homo sapiens TMT1A, TMT1B; Mus musculus Tmt1b; Arabidopsis thaliana HOL2, HOL3]
   note: general reaction (see R08236, R08239 and R08246); natural substrates
   ids: KEGG R03701,R08236; MetaCyc THIOPURINE-S-METHYLTRANSFERASE-RXN; BRENDA BR43910
2. S-adenosyl-L-methionine + 6-thioguanosine monophosphate = S-adenosyl-L-homocysteine + 6-methyl thioguanosine monophosphate
   enzyme: thiopurine S-methyltransferase (EC 2.1.1.67) [Homo sapiens TPMT; Mus musculus Tpmt]
   note: natural substrates
   ids: KEGG R08246; BRENDA BS319829
3. S-adenosyl-L-methionine + 6-thioinosine-monophosphate = S-adenosyl-L-homocysteine + 6-methylmercaptopurine-ribonucleotide
   enzyme: thiopurine S-methyltransferase (EC 2.1.1.67) [Homo sapiens TPMT; Mus musculus Tpmt]
   note: natural substrates, nucleotide
   ids: KEGG R08239; BRENDA BS398272
4. acetyl-CoA + isoniazid = CoA + N-acetyl-isoniazid
   enzyme: N-hydroxyarylamine O-acetyltransferase (EC 2.3.1.118) [Homo sapiens NAT1, NAT2; Mus musculus Nat1, Nat2; Escherichia coli K-12 nhoA]; arylamine N-acetyltransferase (EC 2.3.1.5) [Homo sapiens NAT1, NAT2; Mus musculus Nat1, Nat2, Nat3; Escherichia coli K-12 nhoA]
   note: natural substrates
   ids: KEGG R08248; SABIO-RK 14461; BRENDA BS320375
5. Acetyl-CoA + Acetylhydrazine <=> CoA + N,N'-Diacetylhydrazine
   enzyme: arylamine N-acetyltransferase (EC 2.3.1.5) [Homo sapiens NAT1, NAT2; Mus musculus Nat1, Nat2, Nat3; Escherichia coli K-12 nhoA]
   note: natural substrates
   ids: KEGG R08250
6. Isoniazid + H2O <=> Isonicotinic acid + Hydrazine
   enzyme: carboxylesterase (EC 3.1.1.1) [Homo sapiens CES1, CES2, CES3, CES5A, OVCA2; Mus musculus Ces1c, Ces1d, Ces1e, Ces1f, Ces1, Ces3a, Ces3b, Ces5a, Ovca2; Escherichia coli K-12 frsA; Arabidopsis thaliana CXE11, CXE12, CXE13, CXE16, CXE17, CXE18, CXE1, CXE20, CXE2, CXE3, CXE4, CXE5; Bacillus subtilis subsp. subtilis str. 168 est, nap, ybfK];  (EC 3.5.1)
   note: hepatic amidase   carboxylesterases (ec 3.1.1.1) also have some amidohydrolase activities; natural substrates
   ids: KEGG R08251
7. Isoniazid + Pyruvate <=> Isoniazid pyruvate + H2O
   enzyme: no enzyme assigned
   note: unclear reaction; natural substrates
   ids: KEGG R08253
8. Isoniazid + 2-Oxoglutarate <=> Isoniazid alpha-ketoglutaric acid + H2O
   enzyme: no enzyme assigned
   note: unclear reaction; natural substrates
   ids: KEGG R08254
9. 5-fluoro-2'-deoxyuridine + ATP = 5-fluoro-2'-deoxyuridine 5'-phosphate + ADP
   enzyme: deoxynucleoside kinase (EC 2.7.1.145); thymidine kinase (EC 2.7.1.21) [Homo sapiens TK1, TK2; Mus musculus Tk1, Tk2; Escherichia coli K-12 tdk; Arabidopsis thaliana TK1A, TK1B; Bacillus subtilis subsp. subtilis str. 168 tdk]
   note: natural substrates
   ids: KEGG R08233; SABIO-RK 12642; BRENDA BS353775
10. 5-fluoro-2'-deoxyuridine + phosphate = 5-fluorouracil + 2-deoxyribose-1-phosphate
   enzyme: pyrimidine-nucleoside phosphorylase (EC 2.4.2.2) [Escherichia coli K-12 ppnP; Bacillus subtilis subsp. subtilis str. 168 pdp]; uridine phosphorylase (EC 2.4.2.3) [Homo sapiens UPP1, UPP2; Mus musculus Upp1, Upp2; Escherichia coli K-12 udp]; thymidine phosphorylase (EC 2.4.2.4) [Homo sapiens TYMP; Mus musculus Tymp; Escherichia coli K-12 deoA]
   note: natural substrates
   ids: KEGG R08230; SABIO-RK 10166; BRENDA BS355334,BS375961
11. 5-fluorouracil + 5-phospho-alpha-D-ribose 1-diphosphate = 5-fluoro-UMP + diphosphate
   enzyme: orotate phosphoribosyltransferase (EC 2.4.2.10) [Homo sapiens UMPS; Mus musculus Umps; Saccharomyces cerevisiae S288C URA5, URA10; Escherichia coli K-12 pyrE; Arabidopsis thaliana PYRE-F; Bacillus subtilis subsp. subtilis str. 168 pyrE]; uracil phosphoribosyltransferase (EC 2.4.2.9) [Saccharomyces cerevisiae S288C FUR1; Escherichia coli K-12 upp; Arabidopsis thaliana UKL3, UKL4, UKL5, UPP; Bacillus subtilis subsp. subtilis str. 168 pyrR, upp]
   note: natural substrates
   ids: KEGG R08231; BRENDA BS355257
12. 2-amino-6-mercaptopurine + 5-phospho-alpha-D-ribose 1-diphosphate = 2-amino-6-mercaptopurine ribotide + diphosphate
   enzyme: hypoxanthine phosphoribosyltransferase (EC 2.4.2.8) [Homo sapiens HPRT1; Mus musculus Hprt1; Saccharomyces cerevisiae S288C HPT1; Escherichia coli K-12 hpt; Bacillus subtilis subsp. subtilis str. 168 hprT]
   note: natural substrates
   ids: KEGG R08245; BRENDA BS355289
13. 6-mercaptopurine + 5-phospho-alpha-D-ribose 1-diphosphate = 6-thioinosine monophosphate + diphosphate
   enzyme: hypoxanthine phosphoribosyltransferase (EC 2.4.2.8) [Homo sapiens HPRT1; Mus musculus Hprt1; Saccharomyces cerevisiae S288C HPT1; Escherichia coli K-12 hpt; Bacillus subtilis subsp. subtilis str. 168 hprT]
   note: natural substrates
   ids: KEGG R08237; BRENDA BS396088
14. 6-Methylmercaptopurine + 5-Phospho-alpha-D-ribose 1-diphosphate <=> 6-Methylthiopurine 5'-monophosphate ribonucleotide + Diphosphate
   enzyme: hypoxanthine phosphoribosyltransferase (EC 2.4.2.8) [Homo sapiens HPRT1; Mus musculus Hprt1; Saccharomyces cerevisiae S288C HPT1; Escherichia coli K-12 hpt; Bacillus subtilis subsp. subtilis str. 168 hprT]
   note: natural substrates, nucleotide
   ids: KEGG R08238
15. 5-fluorouridine + phosphate = 5-fluorouracil + ribose 1-phosphate
   enzyme: pyrimidine-nucleoside phosphorylase (EC 2.4.2.2) [Escherichia coli K-12 ppnP; Bacillus subtilis subsp. subtilis str. 168 pdp]; uridine phosphorylase (EC 2.4.2.3) [Homo sapiens UPP1, UPP2; Mus musculus Upp1, Upp2; Escherichia coli K-12 udp]; thymidine phosphorylase (EC 2.4.2.4) [Homo sapiens TYMP; Mus musculus Tymp; Escherichia coli K-12 deoA]
   note: natural substrates
   ids: KEGG R08229; BRENDA BS355333
16. ATP + 5-fluorouridine = ADP + 5-fluorouridine 5'-monophosphate
   enzyme: uridine/cytidine kinase (EC 2.7.1.48) [Homo sapiens UCK1, UCK2, UCKL1; Mus musculus Uck1, Uck2, Uckl1; Saccharomyces cerevisiae S288C DAS2, URK1; Escherichia coli K-12 udk; Arabidopsis thaliana UKL1, UKL2, UKL3, UKL4, UKL5; Bacillus subtilis subsp. subtilis str. 168 udk]
   note: natural substrates
   ids: KEGG R08232; BRENDA BS357588
17. 7-ethyl-10-hydroxy-camptothecin lactone + UDP-glucuronate = UDP + 7-ethyl-camptothecin lactone-10-yl-beta-D-glucuronate
   enzyme: glucuronosyltransferase (EC 2.4.1.17) [Homo sapiens UGT1A10, UGT1A1, UGT1A3, UGT1A4, UGT1A5, UGT1A6, UGT1A7, UGT1A8, UGT1A9, UGT2A1, UGT2A2, UGT2A3; Mus musculus Ugt1a1, Ugt1a2, Ugt1a6, Ugt1a7, Ugt1a9, Ugt2a1, Ugt2a2, Ugt2a3, Ugt2b17; Arabidopsis thaliana IPUT1]
   note: UGT1A1; natural substrates
   ids: KEGG R08259; SABIO-RK 15293; BRENDA BS387655
18. irinotecan + H2O = 7-ethyl-10-hydroxycampothecin + 1,4'-bipiperidine-1'-carboxylic acid
   enzyme: carboxylesterase (EC 3.1.1.1) [Homo sapiens CES1, CES2, CES3, CES5A, OVCA2; Mus musculus Ces1c, Ces1d, Ces1e, Ces1f, Ces1, Ces3a, Ces3b, Ces5a, Ovca2; Escherichia coli K-12 frsA; Arabidopsis thaliana CXE11, CXE12, CXE13, CXE16, CXE17, CXE18, CXE1, CXE20, CXE2, CXE3, CXE4, CXE5; Bacillus subtilis subsp. subtilis str. 168 est, nap, ybfK]
   note: carboxylesterase; natural substrates
   ids: KEGG R08255; SABIO-RK 12439; BRENDA BS392283
19. Irinotecan <=> APC
   enzyme:  (EC 1.14.14)
   note: CYP3A4   incomplete reaction   multi-step reaction; natural substrates, multi-step reaction
   ids: KEGG R08256
20. Irinotecan + 2 [Reduced NADPH---hemoprotein reductase] + 2 Oxygen <=> NPC + Glutaral + 2 [Oxidized NADPH---hemoprotein reductase] + 2 H2O
   enzyme:  (EC 1.14.14)
   note: CYP3A4; natural substrates, generic, protein
   ids: KEGG R08257
21. 6-thio-IMP + NAD+ + H2O = 6-thio-XMP + NADH + H+
   enzyme: IMP dehydrogenase (EC 1.1.1.205) [Homo sapiens IMPDH1, IMPDH2; Mus musculus Impdh1, Impdh2; Saccharomyces cerevisiae S288C IMD1, IMD2, IMD3, IMD4; Escherichia coli K-12 guaB; Arabidopsis thaliana IMPDH, At1g16350; Bacillus subtilis subsp. subtilis str. 168 guaB]
   note: natural substrates
   ids: KEGG R08240; BRENDA BS451001
22. Capecitabine + H2O <=> 5'-Deoxy-5-fluorocytidine + 1-Pentanol + CO2
   enzyme: carboxylesterase (EC 3.1.1.1) [Homo sapiens CES1, CES2, CES3, CES5A, OVCA2; Mus musculus Ces1c, Ces1d, Ces1e, Ces1f, Ces1, Ces3a, Ces3b, Ces5a, Ovca2; Escherichia coli K-12 frsA; Arabidopsis thaliana CXE11, CXE12, CXE13, CXE16, CXE17, CXE18, CXE1, CXE20, CXE2, CXE3, CXE4, CXE5; Bacillus subtilis subsp. subtilis str. 168 est, nap, ybfK]
   note: multi-step reaction; natural substrates, multi-step reaction
   ids: KEGG R08220
23. Tegafur + [Reduced NADPH---hemoprotein reductase] + Oxygen <=> 5-FU + Succinic aldehyde + [Oxidized NADPH---hemoprotein reductase] + H2O
   enzyme:  (EC 1.14.14)
   note: CYP2A6   multi-step reaction   intermediate (5'-hydroxytegafur); natural substrates, multi-step reaction, generic, protein
   ids: KEGG R08225
24. 5,6-Dihydro-5-fluorouracil + H2O <=> alpha-Fluoro-beta-ureidopropionic acid
   enzyme: dihydropyrimidinase (EC 3.5.2.2) [Homo sapiens DPYS; Mus musculus Dpys; Arabidopsis thaliana PYD2]
   note: natural substrates
   ids: KEGG R08227
25. Azathioprine <=> 6-Mercaptopurine + 1-Methyl-4-nitroimidazole
   enzyme:  (EC SPONTANEOUS)
   note: non-enzymatic   incomplete reaction; natural substrates
   ids: KEGG R08234
26. 6-Thioxanthine 5'-monophosphate + ATP + L-Glutamine + H2O <=> 6-Thioguanosine monophosphate + AMP + Diphosphate + L-Glutamate
   enzyme: GMP synthase (glutamine-hydrolysing) (EC 6.3.5.2) [Homo sapiens GMPS; Mus musculus Gmps; Saccharomyces cerevisiae S288C GUA1; Escherichia coli K-12 guaA; Bacillus subtilis subsp. subtilis str. 168 guaA]
   note: natural substrates
   ids: KEGG R08244
27. N-Acetylisoniazid + H2O <=> Acetylhydrazine + Isonicotinic acid
   enzyme:  (EC 3.5.1); carboxylesterase (EC 3.1.1.1) [Homo sapiens CES1, CES2, CES3, CES5A, OVCA2; Mus musculus Ces1c, Ces1d, Ces1e, Ces1f, Ces1, Ces3a, Ces3b, Ces5a, Ovca2; Escherichia coli K-12 frsA; Arabidopsis thaliana CXE11, CXE12, CXE13, CXE16, CXE17, CXE18, CXE1, CXE20, CXE2, CXE3, CXE4, CXE5; Bacillus subtilis subsp. subtilis str. 168 est, nap, ybfK]
   note: hepatic amidase   carboxylesterases (ec 3.1.1.1) also have some amidohydrolase activities; natural substrates
   ids: KEGG R08249
28. Isonicotinic acid + Glycine <=> Isonicotinylglycine
   enzyme: no enzyme assigned
   note: unclear reaction   possibly similar to R01723 or R01422+R02452   incomplete reaction (possibly requiring ATP and coenzyme A, and forming isonicotinoyl-CoA intermediate); natural substrates
   ids: KEGG R08252
29. SN38 glucuronide + H2O <=> SN-38 + D-Glucuronate
   enzyme: beta-glucuronidase (EC 3.2.1.31) [Homo sapiens GUSB, KL; Mus musculus Gusb, Kl; Escherichia coli K-12 uidA]
   note: natural substrates
   ids: KEGG R08260
30. 5-fluorouracil + NADPH + H+ = 5-fluoro-5,6-dihydrouracil + NADP+
   enzyme: dihydropyrimidine dehydrogenase (NAD+) (EC 1.3.1.1) [Escherichia coli K-12 preA, preT]; dihydropyrimidine dehydrogenase (NADP+) (EC 1.3.1.2) [Homo sapiens DPYD; Mus musculus Dpyd; Arabidopsis thaliana PYD1]
   note: natural substrates
   ids: KEGG R08226; BRENDA BS231910
31. NPC + H2O <=> SN-38 + 4-Amino-1-piperidinecarboxylic acid
   enzyme: carboxylesterase (EC 3.1.1.1) [Homo sapiens CES1, CES2, CES3, CES5A, OVCA2; Mus musculus Ces1c, Ces1d, Ces1e, Ces1f, Ces1, Ces3a, Ces3b, Ces5a, Ovca2; Escherichia coli K-12 frsA; Arabidopsis thaliana CXE11, CXE12, CXE13, CXE16, CXE17, CXE18, CXE1, CXE20, CXE2, CXE3, CXE4, CXE5; Bacillus subtilis subsp. subtilis str. 168 est, nap, ybfK]
   note: carboxylesterase; natural substrates
   ids: KEGG R08258
32. 5'-Deoxy-5-fluorocytidine + H2O <=> 5'-Deoxy-5-fluorouridine + Ammonia
   enzyme: cytidine deaminase (EC 3.5.4.5) [Homo sapiens CDA; Mus musculus Cda; Saccharomyces cerevisiae S288C CDD1; Escherichia coli K-12 cdd; Arabidopsis thaliana CDA1, CDA2, CDA3, CDA5, CDA6, CDA7, CDA8; Bacillus subtilis subsp. subtilis str. 168 cdd]
   note: natural substrates
   ids: KEGG R08221
33. alpha-Fluoro-beta-ureidopropionic acid + H2O <=> alpha-Fluoro-beta-alanine + CO2 + Ammonia
   enzyme: beta-ureidopropionase (EC 3.5.1.6) [Homo sapiens UPB1; Mus musculus Upb1; Arabidopsis thaliana PYD3]
   note: natural substrates
   ids: KEGG R08228
34. 6-mercaptopurine + 2 H2O + 2 O2 = 6-thiouric acid + 2 H2O2
   enzyme: xanthine oxidase (EC 1.17.3.2) [Homo sapiens XDH; Mus musculus Xdh]
   note: two-step reaction; natural substrates
   ids: KEGG R08235; BRENDA BS394670
35. 5'-deoxy-5-fluorouridine + phosphate = 5-fluorouracil + 5-deoxyribose-1-phosphate
   enzyme: uridine phosphorylase (EC 2.4.2.3) [Homo sapiens UPP1, UPP2; Mus musculus Upp1, Upp2; Escherichia coli K-12 udp]; thymidine phosphorylase (EC 2.4.2.4) [Homo sapiens TYMP; Mus musculus Tymp; Escherichia coli K-12 deoA]
   note: natural substrates
   ids: KEGG R08222; SABIO-RK 10162; BRENDA BS355335,BS457647
36. 6-Thioinosine-5'-monophosphate + ATP <=> 6-Mercaptopurine ribonucleoside 5'-diphosphate + ADP
   enzyme:  (EC 2.7.4)
   note: monophosphate kinase; natural substrates, nucleotide
   ids: KEGG R08241
37. 6-Mercaptopurine ribonucleoside 5'-diphosphate + ATP <=> 6-Mercaptopurine ribonucleoside triphosphate + ADP
   enzyme:  (EC 2.7.4)
   note: diphosphate kinase; natural substrates, nucleotide
   ids: KEGG R08242
38. 6-Mercaptopurine ribonucleoside triphosphate + H2O <=> 6-Thioinosine-5'-monophosphate + Diphosphate
   enzyme: XTP/dITP diphosphatase (EC 3.6.1.66) [Homo sapiens ITPA; Mus musculus Itpa; Saccharomyces cerevisiae S288C HAM1; Escherichia coli K-12 rdgB; Arabidopsis thaliana At4g13720; Bacillus subtilis subsp. subtilis str. 168 ysnA]
   note: natural substrates, nucleotide
   ids: KEGG R08243
Gene names in square brackets are Swiss-Prot proteins with that EC number.